Automatic matches of the figure's words to Homo sapiens gene names (unchecked): SHE, PCA3, BAD, FLG, DOCK2, CDC42, RHOA, F11, SNAP25

Caption: The chemokine signaling pathway (KEGG: hsa04062) illustrates gene regulation differences between AF and EU prostate cancer patients, highlighting the influence of lncRNAs identified through structural equivalence analysis. RED: upregulated and BLUE: downregulated. Genes are presented as rectangles and lncRNAs as octagons
Paper: Unveiling Racial Disparities in Localized Prostate Cancer: A Systems-Level Exploration of the lncRNA Landscape. Rebecca A. Morgan, et al. Genes (Basel). 2025 Feb;16(2). PMC11855151, F10
Pathway figure: Chemokine signaling pathway (KEGG: hsa04062) illustrates gene regulation differences between AF and EU prostate cancer patients, highlighting the influence of lncRNAs identified through structural equivalence analysis
